Cunha2022 - Leaf GSM model of Quercus suber (BioModels MODEL2205040001)

Genome-scale metabolic model for the leaf of Quercus suber.
Publication: The first multi-tissue diel genome-scale metabolic model of a woody plant highlights suberin biosynthesis pathways in Quercus suber | Emanuel Cunha, Miguel Silva, Ines Chaves, Huseyin Demirci, Davide Rafael Lagoa, Diogo Lima, Miguel Rocha, Isabel Rocha, Oscar Dias | BioRxiv, pre-print , 3/ 2021 , DOI: 10.1101/2021.03.09.434537 | 1 Centre of Biological Engineering, Universidade do Minho, 4710-057 Braga, Portugal 2 LABBELS – Associate Laboratory, Braga, Guimarães, Portugal 3 Instituto de Tecnologia Química e Biológica António Xavier, Universidade Nova de Lisboa, Avenida da República, 7 Quinta do Marquês, 2780-157 Oeiras, Portugal 4 iBET, Instituto de Biologia Experimental e Tecnológica, Apartado 12, 2781-901 Oeiras, Portugal 5 SnT/University of Luxembourg, Luxembourg | In the last decade, genome-scale metabolic models have been increasingly used to study plant metabolic behavior at the tissue and multi-tissue level under different environmental conditions. Quercus suber, also known as the cork oak tree, is one of the most important forest communities of the Mediterranean/Iberian region. In this work, we present the genome-scale metabolic model of the Q. suber (iEC7871), the first of a woody plant. The metabolic model comprises 7871 genes, 6231 reactions, and 6481 metabolites across eight compartments. Transcriptomics data was integrated into the model to obtain tissue-specific models for the leaf, inner bark, and phellogen, with specific biomass compositions. The tissue-specific models were merged into a diel multi-tissue metabolic model to predict interactions among the three tissues at the light and dark phases. The metabolic models were also used to analyze the pathways associated with the synthesis of suberin monomers. Nevertheless, the models developed in this work can provide insights into other aspects of the metabolism of Q. suber, such as its secondary metabolism and cork formation.

Format: SBML (L3V1)

Annotations: hasProperty; Mathematical Modelling Ontology Constraint-based model